Organism: Bos taurus
Type: enzyme
General function: Involved in ATP binding

Associated metabolites
Zinc; ADP

Protein: Protein kinase C, alpha (gene PRKCA, UniProt B0JYP1, BMDBP01038)